Possible Homo sapiens genes, matched automatically to the figure's text: ERBB2, SP1, STAT3, CENPF, SKP2, DDIT3

Caption: Cu-TA’s Biological Targets in MIA PaCa-2 Cells. The schematic diagram showing Cu-TA’s mechanism of action is based on Ingenuity Pathway Analysis, Western blot and qPCR results. Targets are outlined in a shape given in the legend while cellular and biological processes are given in bold. Text in red indicates downregulation while green indicates upregulation. The outline color of the text indicates the method used.
Paper: Next generation sequencing and functional pathway analysis to understand the mechanism of action of copper-tolfenamic acid against pancreatic cancer cells. Myrna Hurtado, et al. Process Biochem. ;89:155-164. PMC7384693, F6
Pathway figure: Cu-TA’s Biological Targets in MIA PaCa-2 Cells
